Pik3r1, phosphatidylinositol 3-kinase, regulatory subunit, polypeptide 1 (p85 alpha) (Mus musculus)
============================================================

Lipid-related gene in the LIPID MAPS Proteome Database (LMP002227). Gene ID 18708. UniProt Q3TP23, P26450.

Synonyms: PI3K; p50alpha; p55alpha; p85alpha
Alternate names: phosphatidylinositol 3-kinase regulatory subunit alpha; PI3-kinase subunit p85-alpha; PI3K regulatory subunit alpha; phosphatidylinositol 3-kinase 85 kDa regulatory subunit alpha
Map Location: 13 D1 13 53.92 cM
Function: Binds to activated (phosphorylated) protein-Tyr kinases, through its SH2 domain, and acts as an adapter, mediating the association of the p110 catalytic unit to the plasma membrane. Necessary for the insulin-stimulated increase in glucose uptake and glycogen synthesis in insulin-sensitive tissues. Plays an important role in signaling in response to FGFR1, FGFR2, FGFR3, FGFR4, KITLG/SCF, KIT, PDGFRA and PDGFRB. Likewise, plays a role in ITGB2 signaling (By similarity). {ECO:0000250}.
Ptm: Phosphorylated. Tyrosine phosphorylated in response to signaling by FGFR1, FGFR2, FGFR3 and FGFR4. Dephosphorylated by PTPRJ. Phosphorylated by PIK3CA at Ser-608; phosphorylation is stimulated by insulin and PDGF. The relevance of phosphorylation by PIK3CA is however unclear. Phosphorylated in response to KIT and KITLG/SCF. Phosphorylated by FGR (By similarity). Phosphorylated by CSF1R. Phosphorylated by ERBB4. Phosphorylated on tyrosine residues by TEK/TIE2. {ECO:0000250, ECO:0000269 PubMed:10353604, ECO:0000269 PubMed:10521483, ECO:0000269 PubMed:11294897, ECO:0000269 PubMed:17947660, ECO:0000269 PubMed:18034455, ECO:0000269 PubMed:9312046}.
Ptm: Polyubiquitinated in T-cells by CBLB; which does not promote proteasomal degradation but impairs association with CD28 and CD3Z upon T-cell activation. {ECO:0000269 PubMed:11526404}.
Similarity: Belongs to the PI3K p85 subunit family. {ECO:0000305}.
Similarity: Contains 1 Rho-GAP domain. {ECO:0000255 PROSITE- ProRule:PRU00172}.
Similarity: Contains 1 SH3 domain. {ECO:0000255 PROSITE- ProRule:PRU00192}.
Similarity: Contains 2 SH2 domains. {ECO:0000255 PROSITE- ProRule:PRU00191}.
Subunit: Heterodimer of a regulatory subunit PIK3R1 and a p110 catalytic subunit (PIK3CA, PIK3CB or PIK3CD). Interacts with phosphorylated LAT, LAX1 and TRAT1 upon TCR activation. The SH2 domains interact with the YTHM motif of phosphorylated INSR in vitro. Also interacts with tyrosine-phosphorylated IGF1R in vitro. Interacts with IRS1 and phosphorylated IRS4. Interacts with NISCH and RUFY3 (By similarity). Interacts with phosphorylated TOM1L1. Interacts with phosphorylated LIME1 upon TCR or BCR activation. Interacts with CBLB. Interacts with CD28 and CD3Z upon T-cell activation. Interacts with SOCS7 and HCST. Interacts with AXL, FASLG, FGR, HCK, KIT and BCR. Interacts with PTK2/FAK1 (By similarity). Interacts with PDGFRB (tyrosine phosphorylated) (By similarity). Interacts with NTRK1 (phosphorylated upon ligand- binding) (By similarity). Interacts with FER. Interacts with FGFR1, FGFR2, FGFR3 and FGFR4 (phosphorylated) (Probable). Interacts with PDGFRA (tyrosine phosphorylated). Interacts (via SH2 domain) with CSF1R (tyrosine phosphorylated). Interacts with LYN (via SH3 domain); this enhances enzyme activity. Interacts with ERBB4. Interacts (via SH2 domain) with TEK/TIE2 (tyrosine phosphorylated). {ECO:0000250, ECO:0000269 PubMed:10353604, ECO:0000269 PubMed:10521483, ECO:0000269 PubMed:10528161, ECO:0000269 PubMed:10646608, ECO:0000269 PubMed:11006284, ECO:0000269 PubMed:11113178, ECO:0000269 PubMed:11294897, ECO:0000269 PubMed:11526404, ECO:0000269 PubMed:11711534, ECO:0000269 PubMed:12052866, ECO:0000269 PubMed:14610044, ECO:0000269 PubMed:16249387, ECO:0000269 PubMed:1646396, ECO:0000269 PubMed:8128248, ECO:0000269 PubMed:8943348, ECO:0000269 PubMed:9312046, ECO:0000305}.
KEGG pathways: AMPK signaling pathway; cAMP signaling pathway; cGMP-PKG signaling pathway; Signaling pathways regulating pluripotency of stem cells
GO function: 1-phosphatidylinositol-3-kinase activity (TAS); ErbB-3 class receptor binding (ISS); insulin binding (IEA); insulin-like growth factor receptor binding (ISS); insulin receptor binding (ISS); insulin receptor substrate binding (IPI); phosphatidylinositol 3-kinase regulator activity (ISS)
GO process: B cell differentiation (IMP); cellular response to UV (IMP); extrinsic apoptotic signaling pathway via death domain receptors (IMP); growth hormone receptor signaling pathway (IEA); insulin-like growth factor receptor signaling pathway (ISS); insulin receptor signaling pathway (ISS); intrinsic apoptotic signaling pathway in response to DNA damage (IMP); negative regulation of apoptotic process (IDA); negative regulation of cell-matrix adhesion (IGI); negative regulation of osteoclast differentiation (IGI); NFAT protein import into nucleus (IMP); phosphatidylinositol 3-kinase signaling (IEA); phosphatidylinositol-3-phosphate biosynthetic process (TAS); phosphatidylinositol phosphorylation (ISS); positive regulation of cell migration (IGI); positive regulation of transcription from RNA polymerase II promoter (IMP); positive regulation of tumor necrosis factor production (IMP); protein phosphorylation (IDA); regulation of phosphatidylinositol 3-kinase activity (ISS)
GO component: cell-cell junction (IDA); cytoplasm (IDA); cytosol (IDA); membrane (IDA); phosphatidylinositol 3-kinase complex (TAS); phosphatidylinositol 3-kinase complex, class IA (ISS)
Domains: PI3 kinase, P85 regulatory subunit; Rho GTPase activation protein; Rho GTPase-activating protein domain; SH2 domain; SH3_domain; Variant SH3 domain